Regulated entity: CMKLR1
Type: protein
Organism: Homo sapiens
Identifier: Q99788
Protein name: Chemerin-like receptor 1

Curated causal relations that act on it:
- RARRES2 (Retinoic acid receptor responder protein 2) up-regulates the activity of CMKLR1 by binding.
  Evidence (PMID 39616240; Homo sapiens): The adipokine chemerin and its receptor CMKLR1 are attractive targets for the regulation of inflammation, and successful therapeutic interventions would benefit from a deep understanding of the molecular mechanism of the chemerin-CMKLR1 axis. Under physiological conditions, only the C-terminus of chemerin is cleaved by different proteases that yield a variety of chemerin derivatives.